Organism: Homo sapiens
Assembly: Heterotetramer

Components:
the complex Laminin-111 complex (CPX-1770), 1 copy
NID1 (Nidogen-1, UniProt P14543), 1 copy

All protein subunits: LAMA1, LAMB1, LAMC1, NID1
Evidence: biological system reconstruction evidence based on inference from background scientific knowledge used in manual assertion (ECO:0005547)
References: PMID 25387007, PMID 7556571, PMID 24727304, PMID 1350783, PMID 3109910

Complex: Laminin111-nidogen complex
Complex Portal accession: CPX-1265
Also called: Laminin-entactin complex; Laminin111-nidogen1 complex; Laminin-nidogen complex

An extracellular matrix complex responsible for basement membrane stabilization and cell-matrix adhesion. Crosslinking of the nidogen subunit from one complex to a laminin arm of a second by tissue transglutaminases forms large assemblies. Facilitates cell adhesion by binding collagens (e.g. collagen type I, CPX-1650 or collagen type IV, CPX-1723) and integrins (e.g. alpha3beta1, CPX-1797 or alphavbeta3, CPX-1795). May modify type I collagen scaffolds and thereby enhance myotube formation.

Properties: Nidogen binds laminin epidermal-growth-factor-like (LE) modules via its six-bladed beta-propeller domain. Laminin-gamma1 Asn-837 is crucial for this interaction. The complex binds cell membrane proteins (e.g. integrins) via the nidogen subunit and the long arm of the laminin complex.

Gene Ontology: regulation of basement membrane organization (GO:0110011); calcium ion binding (GO:0005509); protein complex involved in cell-matrix adhesion (GO:0098637); basement membrane (GO:0005604); positive regulation of muscle cell differentiation (GO:0051149); positive regulation of cell adhesion (GO:0045785); positive regulation of integrin-mediated signaling pathway (GO:2001046); collagen binding (GO:0005518); integrin binding (GO:0005178); extracellular matrix structural constituent (GO:0005201)